mettl22 (ZFIN:ZDB-GENE-081022-70)
Organism: Danio rerio
Type: Gene Ontology causal activity model

Annotated activities:
- mettl22 acts causally upstream of or within hematopoietic stem cell differentiation [mutant phenotype: PMID 27797851]